Compound: Fenfluramine
KEGG compound C06996

Properties
  Formula: C12H16F3N
  Exact mass: 231.1235
  Mol weight: 231.26

Comment
  Same as: D07945

Cross-references
  CAS: 458-24-2
  PubChem: 9209
  ChEBI: 5000
  J-GLOBAL: J5.760F
